BmPGRP2 functional differentiation in host immune response to pathogens
Distinct Functions of Bombyx mori Peptidoglycan Recognition Protein 2 in Immune Responses to Bacteria and Viruses. Liang Jiang, et al. Front Immunol. 2019;10:776. PMC6473039, Figure 7

Model of BmPGRP2 functional differentiation in host immune response to pathogens. The two isoforms of BmPGRP2 were generated from different transcription initiation sites (TIS). BmPGRP2-1 recognizes and binds to DAP-type PGN through the extracellular PGRP domain and activates the Imd pathway and AMP to inhibit bacteria; BmPGRP2-2 is induced by BmNPV to suppress PTEN, thereby relieving its inhibition of PI3K/Akt signaling and triggering an increase in Akt phosphorylation and activation to inhibit cell apoptosis. The increased cell survival is beneficial for viral replication. (Part of the evidence for protein levels is lacking).
